Left side:
- docosanoyl-CoA [docosanoyl-CoA(4−)]: CHEBI:65059; formula C43H74N7O17P3S, charge -4; SMILES CCCCCCCCCCCCCCCCCCCCCC(=O)SCCNC(=O)CCNC(=O)[C@H](O)C(C)(C)COP(=O)([O-])OP(=O)([O-])OC[C@H]1O[C@@H](n2cnc3c(N)ncnc32)[C@H](O)[C@@H]1OP(=O)([O-])[O-]
- malonyl-CoA [malonyl-CoA(5−)]: CHEBI:57384; formula C24H33N7O19P3S, charge -5; SMILES CC(C)(COP(=O)([O-])OP(=O)([O-])OC[C@H]1O[C@@H](n2cnc3c(N)ncnc32)[C@H](O)[C@@H]1OP(=O)([O-])[O-])[C@@H](O)C(=O)NCCC(=O)NCCSC(=O)CC(=O)[O-]
- H(+) [hydron]: CHEBI:15378; formula H, charge 1; SMILES [H+]
Right side:
- 3-oxotetracosanoyl-CoA [3-oxotetracosanoyl-CoA(4−)]: CHEBI:73977; formula C45H76N7O18P3S, charge -4; SMILES CCCCCCCCCCCCCCCCCCCCCC(=O)CC(=O)SCCNC(=O)CCNC(=O)[C@H](O)C(C)(C)COP(=O)([O-])OP(=O)([O-])OC[C@H]1O[C@@H](n2cnc3c(N)ncnc32)[C@H](O)[C@@H]1OP(=O)([O-])[O-]
- CO2 [carbon dioxide]: CHEBI:16526; formula CO2, charge 0; SMILES O=C=O
- CoA [coenzyme A(4−)]: CHEBI:57287; formula C21H32N7O16P3S, charge -4; SMILES CC(C)(COP(=O)([O-])OP(=O)([O-])OC[C@H]1O[C@@H](n2cnc3c(N)ncnc32)[C@H](O)[C@@H]1OP(=O)([O-])[O-])[C@@H](O)C(=O)NCCC(=O)NCCS
Reaction SMILES (left to right): CCCCCCCCCCCCCCCCCCCCCC(=O)SCCNC(=O)CCNC(=O)[C@H](O)C(C)(C)COP(=O)([O-])OP(=O)([O-])OC[C@H]1O[C@@H](N2C=NC3=C2N=CN=C3N)[C@H](O)[C@@H]1OP(=O)([O-])[O-].CC(C)(COP(=O)([O-])OP(=O)([O-])OC[C@H]1O[C@@H](N2C=NC3=C2N=CN=C3N)[C@H](O)[C@@H]1OP(=O)([O-])[O-])[C@@H](O)C(=O)NCCC(=O)NCCSC(=O)CC(=O)[O-].[H+]>>CCCCCCCCCCCCCCCCCCCCCC(=O)CC(=O)SCCNC(=O)CCNC(=O)[C@H](O)C(C)(C)COP(=O)([O-])OP(=O)([O-])OC[C@H]1O[C@@H](N2C=NC3=C2N=CN=C3N)[C@H](O)[C@@H]1OP(=O)([O-])[O-].O=C=O.CC(C)(COP(=O)([O-])OP(=O)([O-])OC[C@H]1O[C@@H](N2C=NC3=C2N=CN=C3N)[C@H](O)[C@@H]1OP(=O)([O-])[O-])[C@@H](O)C(=O)NCCC(=O)NCCS
Status: approved, chemically balanced.

Enzymes curated in Swiss-Prot (7 proteins, 4 organisms):
- Homo sapiens (Human): ELOVL1, Very long chain fatty acid elongase 1 (Q9BW60; physiological direction left-to-right; experimental; PMID:19575253, PMID:20937905); ELOVL3, Very long chain fatty acid elongase 3 (Q9HB03; physiological direction left-to-right; experimental; PMID:20937905)
- Mus musculus (Mouse): Elovl3, Very long chain fatty acid elongase 3 (O35949; physiological direction left-to-right; by similarity); Elovl1, Very long chain fatty acid elongase 1 (Q9JLJ5; physiological direction left-to-right; experimental; PMID:20937905, PMID:23689133)
- Saccharomyces cerevisiae (strain ATCC 204508 / S288c) (Baker's yeast): ELO2, Fatty acid elongase 2 (P25358; physiological direction left-to-right; experimental; PMID:17719544); ELO3, Fatty acid elongase 3 (P40319; physiological direction left-to-right; experimental; PMID:17719544)
- Schizosaccharomyces pombe (strain 972 / ATCC 24843) (Fission yeast): elo2, Fatty acid elongase 1 (Q9UTF7; physiological direction left-to-right; experimental; PMID:30975915)

Literature: PMID:23689133, PMID:20937905

These participants make up RHEA:36507: docosanoyl-CoA + malonyl-CoA + H(+) = 3-oxotetracosanoyl-CoA + CO2 + CoA
Specific form of: a long-chain fatty acyl-CoA + malonyl-CoA + H(+) = a long-chain 3-oxo-fatty acyl-CoA + CO2 + CoA (RHEA:87635)
